MNXR130751: reaction in the MetaNetX namespace

Reaction: Lys-Asp + AVQSKPPSKRDPPKKH = AVQSKPPSKRDPPKKHKD + H2O
Not balanced or not checked.
Compounds:
- Lys-Asp (MNXM1366882; chebi:73601), C10H19N3O5, charge 0, SMILES NCCCC[C@H](N)C(=O)N[C@@H](CC(=O)O)C(=O)O
- AVQSKPPSKRDPPKKH (MNXM164573; sabiorkM:26918)
- AVQSKPPSKRDPPKKHKD (MNXM167144; sabiorkM:26919)
- H2O (WATER; mnx:WATER), H2O, charge 0, SMILES [H]O[H]
EC numbers: 3.4

The same reaction in each source database:
- SABIO-RK 11737: H2O + AVQSKPPSKRDPPKKHKD = KD + AVQSKPPSKRDPPKKH
